MNXR122435: reaction in the MetaNetX namespace

Reaction: serotonin (MNXM357) + an oxidized flavin (MNXM729100) + H2O (WATER) = a reduced flavin (MNXM728238) + O2 (MNXM735438) + tryptamine (MNXM806)
Not balanced or not checked.
EC numbers: 1.14.14

The same reaction in each source database:
- MetaCyc RXN-8707: tryptamine + a reduced [NADPH-hemoprotein reductase] + dioxygen => serotonin + an oxidized [NADPH-hemoprotein reductase] + H2O
